A KEGG ortholog group

Pathways
* Renin-angiotensin system (map04614)
* Protein digestion and absorption (map04974)

Functional classification
* KEGG Orthology (KO) > Brite Hierarchies > Protein families: metabolism > Peptidases and inhibitors
* Enzymes > 3. Hydrolases > 3.4  Acting on peptide bonds (peptidases) > 3.4.16  Serine-type carboxypeptidases > 3.4.16.2  lysosomal Pro-Xaa carboxypeptidase
* Peptidases and inhibitors > Serine peptidases > Family S28

The ortholog described above: lysosomal Pro-X carboxypeptidase
KEGG ortholog K01285
Symbol: PRCP
EC: 3.4.16.2

Genes in model organisms
* Homo sapiens (human): PRCP
* Mus musculus (house mouse): Prcp
* Drosophila melanogaster (fruit fly): CG2493
* Caenorhabditis elegans (nematode): pcp-1, pcp-5
* Arabidopsis thaliana (thale cress): AT2G24280, AT5G22860, AT5G65760
* Rattus norvegicus (rat): Prcp
* Danio rerio (zebrafish): prcp
* Oryza sativa japonica (Japanese rice): 4325498, 4341667, 4349822

Cross-references
* GO: 0004185

References
* Vanhoof G et al. Proline motifs in peptides and their biological processing. FASEB J 9:736-44 (1995) PMID:7601338
* Rosenblum JS and Kozarich JW. Prolyl peptidases: a serine protease subfamily with high potential for drug discovery. Curr Opin Chem Biol 7:496-504 (2003) doi:10.1016/S1367-5931(03)00084-X
* Tan F et al. Sequencing and cloning of human prolylcarboxypeptidase (angiotensinase C). Similarity to both serine carboxypeptidase and prolylendopeptidase families. J Biol Chem 268:16631-8 (1993) PMID:8344943
